MNXR162551: R hydroxy acyl CoA thioesterase C160

Reaction: 3 Hydroxyhexadecanoic acid (MNXM1092443) + CoA (MNXM727276) = 3 Hydroxyhexadecanoyl CoA (MNXM1092444) + H2O (WATER)
Not balanced or not checked.
Compounds:
- 3 Hydroxyhexadecanoic acid (MNXM1092443; biggM:R_3hhdca)
- CoA (MNXM727276; chebi:57287), C21H32N7O16P3S, charge -4, SMILES CC(C)(COP(=O)([O-])OP(=O)([O-])OC[C@H]1O[C@@H](N2C=NC3=C2N=CN=C3N)[C@H](O)[C@@H]1OP(=O)([O-])[O-])[C@@H](O)C(=O)NCCC(=O)NCCS
- 3 Hydroxyhexadecanoyl CoA (MNXM1092444; biggM:R_3hhdcoa)
- H2O (WATER; mnx:WATER), H2O, charge 0, SMILES [H]O[H]

The same reaction in each source database:
- BiGG RHACOAE160 (R hydroxy acyl CoA thioesterase C160): Coenzyme A + H+ + 3 Hydroxyhexadecanoic acid = H2O H2O + 3 Hydroxyhexadecanoyl CoA
